Protein: Pitpnb (phosphatidylinositol transfer protein, beta)
Species: Mus musculus
Database: PhosphoSitePlus regulatory sites
Protein type: Lipid-binding
UniProt: P53811

Modified sites with a known effect (2):
- S165 phosphorylation: EDPALFHsVKTKRGP | domain IP_trans | function: activity, induced | PMID 11953429
- S262 phosphorylation: ETMRKKGsVRGTSAA | function: activity, induced; intracellular localization | process: apoptosis, induced; cell growth, altered | PMID 11953429; 15164762; 17683809
